EC 4.2.1.169: 3-vinyl bacteriochlorophyllide d 31-hydratase (BRENDA)
Reaction: a 3-(1-hydroxyethyl) bacteriochlorophyllide d = a 3-vinyl bacteriochlorophyllide d + H2O
Class: Lyases > Carbon-oxygen lyases > Hydro-lyases
Synonyms: 3-vinyl hydratase, bacteriochlorophyll c3(1) hydratase, bchF, BchV, C3-vinyl hydratase, chV, CT1776
KEGG pathways: Biosynthesis of secondary metabolites; Porphyrin metabolism
MetaCyc pathways: bacteriochlorophyll a biosynthesis; bacteriochlorophyll c biosynthesis; bacteriochlorophyll d biosynthesis; bacteriochlorophyll e biosynthesis

Protein:
- Chlorobaculum tepidum, Chlorobaculum tepidum ATCC 49652 / DSM 12025 / NBRC 103806 / TLS [Harada 2015b, Teramura 2016b, Teramura 2018]
- bchF (H2VFK0), bchV (Q8KBL0); Chlorobaculum tepidum, Chlorobaculum tepidum ATCC 49652 [Teramura 2016a]
- bchF (H2VFK0), bchV (Q8KBL0) (bchF (H2VFK0): gene bchF; bchV (Q8KBL0): bchV); Chlorobaculum tepidum, Chlorobaculum tepidum WT2321 [Harada 2015a]
- bchV (Q8KBL0); Chlorobaculum tepidum, Chlorobaculum tepidum DSM 12025 [Frigaard 2003]

Natural substrates and products:
- the enzyme is a bacteriochlorophyllide c-specific BchF paralogue, cf. EC 4.2.1.165. BchV catalyzes the hydration of the C-3 vinyl group of highly methylated bacteriochlorophyllide species to produce S-stereochemistry; Chlorobaculum tepidum, Chlorobaculum tepidum DSM 12025 [Frigaard 2003]
- the in vitro stereoselective hydration confirms the in vivo production of the S-epimeric species by BchV; Chlorobaculum tepidum, Chlorobaculum tepidum ATCC 49652 [Teramura 2016a, Teramura 2016b]
- 3-deacetyl-3-vinyl-bacteriochlorophyllide a + H2O -> 3-deacetyl-3-(1-hydroxyethyl)-bacteriochlorophyllide a; Chlorobaculum tepidum, Chlorobaculum tepidum ATCC 49652 / DSM 12025 / NBRC 103806 / TLS [Teramura 2018]
- 3-vinyl bacteriochlorophyllide a + H2O -> (31RS)-3-(1-hydroxyethyl) bacteriochlorophyllide a; Chlorobaculum tepidum, Chlorobaculum tepidum ATCC 49652 / DSM 12025 / NBRC 103806 / TLS [Harada 2015b]
- 3-vinyl bacteriochlorophyllide c + H2O -> (31S)-3-(1-hydroxyethyl) bacteriochlorophyllide c (low activity); Chlorobaculum tepidum, Chlorobaculum tepidum ATCC 49652 / DSM 12025 / NBRC 103806 / TLS [Harada 2015b]
- 3-vinyl bacteriochlorophyllide d + H2O -> (3RS)-3-(1-hydroxyethyl) bacteriochlorophyllide d (high activity, the enzyme converts [E,M], [E,E], [P,E], and [E,I] variants, the [E,E] and [P,E] variants are preferred substrates, stereochemistry, overview); Chlorobaculum tepidum [Harada 2015b]
- 3-vinyl-8,12-diethyl-bacteriochlorophyllide d + H2O -> (31R)-(1-hydroxyethyl)-8,12-diethyl-bacteriochlorophyllide d; Chlorobaculum tepidum, Chlorobaculum tepidum ATCC 49652 / DSM 12025 / NBRC 103806 / TLS [Harada 2015b]
- 3-vinyl-8-ethyl-12-methyl-bacteriochlorophyllide d + H2O -> (31R)-(1-hydroxyethyl)-8-ethyl-12-methyl-bacteriochlorophyllide d; Chlorobaculum tepidum, Chlorobaculum tepidum ATCC 49652 / DSM 12025 / NBRC 103806 / TLS [Harada 2015b]
- 3-vinyl-8-isobutyl-12-ethyl-bacteriochlorophyllide d + H2O -> (31RS)3-(1-hydroxyethyl) bacteriochlorophyllide d; Chlorobaculum tepidum [Harada 2015b]
- 3-vinyl-8-propyl-12-ethyl-bacteriochlorophyllide d + H2O -> (3RS)3-(1-hydroxyethyl)-8-propyl-12-ethyl-bacteriochlorophyllide d; Chlorobaculum tepidum [Harada 2015b]
- a 3-(1-hydroxyethyl) bacteriochlorophyllide d -> a 3-vinyl bacteriochlorophyllide d + H2O; Chlorobaculum tepidum, Chlorobaculum tepidum ATCC 49652 / DSM 12025 / NBRC 103806 / TLS [Teramura 2018]
- a 3-vinyl bacteriochlorophyllide d + H2O -> a 3-(1-hydroxyethyl) bacteriochlorophyllide d; Chlorobaculum tepidum, Chlorobaculum tepidum WT2321 [Harada 2015a, Teramura 2016b]
- a 3-vinyl bacteriochlorophyllide d + H2O -> a 3-(1-hydroxyethyl) bacteriochlorophyllide d (bacteriochlorophyllide d is converted to bacteriochlorophyllide c); Chlorobaculum tepidum, Chlorobaculum tepidum WT2321 [Harada 2015a]
- a 3-vinyl bacteriochlorophyllide d + H2O -> a 3-(1-hydroxyethyl) bacteriochlorophyllide d (enzyme BchV prefers the S-stereoisomer, stereospecific reaction); Chlorobaculum tepidum, Chlorobaculum tepidum ATCC 49652 [Teramura 2016a]
- chlorophyllide a + H2O -> 3-devinyl-3-(1-hydroxyethyl)-chlorophyllide a; Chlorobaculum tepidum, Chlorobaculum tepidum ATCC 49652 / DSM 12025 / NBRC 103806 / TLS [Teramura 2018]
- chlorophyllide a + H2O -> 3-devinyl-3-(1-hydroxyethyl)-chlorophyllide a (cf. EC 4.2.1.165); Chlorobaculum tepidum, Chlorobaculum tepidum WT2321 [Harada 2015a]

Substrates and products:
- both BchF and BchV from Chlorobaculum tepidum catalyze in vitro hydration of the 3-vinyl group of Zn-3V-[E,M]bacteriopheophorbide d. The reaction of Zn-3V-[E,E]bacteriopheophorbide d, the 121-methylated derivative of Zn-3V-[E,M]bacteriopheophorbides d, shows two products assigned to a 31-epimeric mixture of Zn-R/S[E,E]bacteriopheophorbide d. The R-epimeric product is predominant. Zn-3V-[P,E]bacteriopheophorbide d, the homologue methylated at the 82-position of Zn-3V-[E,E]bacteriopheophorbide d as a substrate gives similar results to that of Zn-3V-[E,E]bacteriopheophorbide d. Both BchF and BchV hydrate Zn-3V-[P,E]bacteriopheophorbide d stereoselectively and produce Zn-R[P,E]bacteriopheophorbide d as a major product and Zn-S[P,E]bacteriopheophorbide d as a minor one. With one more 82-methylated pigment, Zn-3V-[I,E]bacteriopheophorbide d, both BchF and BchV hydrate the 3-vinyl group of the substrate. No activity of BchF or BchV with Zn-3V-[I,E]bacteriopheophorbide c, the 20-methylated derivative of Zn-3V-[I,E]bacteriopheophorbide d; Chlorobaculum tepidum, Chlorobaculum tepidum ATCC 49652 / DSM 12025 / NBRC 103806 / TLS [Teramura 2018]
- in vitro activity measurements with crude enzyme extract; Chlorobaculum tepidum, Chlorobaculum tepidum ATCC 49652 / DSM 12025 / NBRC 103806 / TLS [Harada 2015b]
- in vitro enzymatic hydration of some 3-vinyl-chlorophyll derivatives with usage of zinc complexes of cyclic tetrapyrroles as the enzymatic substrates alternative to chlorophyll(ide)s chelated with magnesium ion. Recombinant BchF catalyzes stereoselective hydration of zinc 3-vinyl-8-ethyl-12-methyl-bacteriopheophorbide c or d to the zinc 31R-bacteriopheophorbide c or d homologue, respectively. The enzymatic hydration for the 8-propylated substrate proceeds more slowly than that for the 8-ethylated, and the 8-isobutylated substrate is no longer hydrated. The wild-type strain of Chlorobaculum tepidum gives almost exclusively 31R-epimers of 8-ethyl-12-methyl- and 8,12-diethyl-BChl c, approximately 90% 31R- and 10% 31S-epimers of 8-propyl-12-ethyl-BChl c, and entirely 31S-epimer of 8-isobutyl-12-ethyl-BChl c: 4% 31S-epimers in the total amount of BChl c homologues. The in vivo hydrations might be effective even after the 20-methylation by a methyltransferase, BchU. No activity of BchF in the hydration of the 3-vinyl group of protochlorophyllide a, the porphyrin form of chlorophyllide a. The hydrogenation of the porphyrin to chlorin Pi-system is necessary for the substrate of BchF hydration. In all the BchF-catalyzed reactions, the products are mixtures of the 31R- and 31S-epimers, and the R-epimers are mainly obtained with a lower amount of the S-epimers. The 20-methylated analogue of Zn-3V[E,M]BPheide d, Zn-3V[E,M]BPheide c, is hydrated by BchF and BchV enzymes to give Zn-[E,M]BPheide c; Chlorobaculum tepidum, Chlorobaculum tepidum ATCC 49652 [Teramura 2016a]
- in vitro enzymatic hydration of some 3-vinyl-chlorophyll derivatives with usage of zinc complexes of cyclic tetrapyrroles as the enzymatic substrates alternative to chlorophyll(ide)s chelated with magnesium ion. Recombinant BchV catalyzes stereoselective hydration of zinc 3-vinyl-8-ethyl-12-methyl-bacteriopheophorbide c or d to the zinc 31R-bacteriopheophorbide c or d homologue, respectively, with a slight amount of the 31S-epimeric species. The BchV-hydration gives a relatively larger amount of the 31S-epimers. The in vitro stereoselective hydration confirms the in vivo production of the S-epimeric species by BchV. The enzymatic hydration for the 8-propylated substrate proceeds more slowly than that for the 8-ethylated, and the 8-isobutylated substrate is no longer hydrated. The wild-type strain of Chlorobaculum tepidum gives almost exclusively 31R-epimers of 8-ethyl-12-methyl- and 8,12-diethyl-BChl c, approximately 90% 31R- and 10% 31S-epimers of 8-propyl-12-ethyl-BChl c, and entirely 31S-epimer of 8-isobutyl-12-ethyl-BChl c: 4% 31S-epimers in the total amount of BChl c homologues. The in vivo hydrations might be effective even after the 20-methylation by a methyltransferase, BchU. No activity of BchV in the hydration of the 3-vinyl group of protochlorophyllide a, the porphyrin form of chlorophyllide a. The hydrogenation of the porphyrin to chlorin Pi-system is necessary for the substrate of BchV hydration. In all the BchV-catalyzed reactions, the products are mixtures of the 31R- and 31S-epimers, and the R-epimers are mainly obtained with a lower amount of the S-epimers; Chlorobaculum tepidum, Chlorobaculum tepidum ATCC 49652 [Teramura 2016a]
- the enzyme catalyzes stereoselective hydration of zinc 3-vinyl-8-ethyl-12-methyl-bacteriopheophorbide d to the zinc 31R-bacteriopheophorbide d homologue with a slight amount of the 31S-epimric species. BchV-hydration of zinc 3-vinyl-8-ethyl and propyl-12-ethyl-bacteriopheophorbides c gives a relatively larger amount of the 31S-epimers. Stereoselectivity is observed in the BchF-hydration of zinc 3-vinyl-8-propyl-12-ethyl-bacteriopheophorbides c resulting in a relatively larger amount of the 31S-epimers; Chlorobaculum tepidum [Teramura 2016b]
- 12-methylated 3-vinyl bacteriochlorophyllide d + H2O -> ? (the enzyme forms a 31-epimeric mixture of Zn-R/S[E,E]bacteriopheophorbide d); Chlorobaculum tepidum, Chlorobaculum tepidum ATCC 49652 / DSM 12025 / NBRC 103806 / TLS [Teramura 2018]
- 3-vinyl bacteriochlorophyllide d + H2O -> (3R)-(1-hydroxyethyl) bacteriochlorophyllide d + (3S)-(1-hydroxyethyl) bacteriochlorophyllide d (reaction mixture of Zn-3V-[E,M] or Zn-3V-[E,E]/[P,E]/[I,E]bacteriopheophorbide d homologues, overview); Chlorobaculum tepidum [Teramura 2018]
- 8-methylated 3-vinyl bacteriochlorophyllide d + H2O -> ? (the enzyme forms Zn-R[P,E]bacteriopheophorbide d as a major product and Zn-S[P,E]bacteriopheophorbide d as a minor one); Chlorobaculum tepidum [Teramura 2018]
- a 3-vinyl bacteriochlorophyllide a + H2O -> a 3-(1-hydroxyethyl) bacteriochlorophyllide a; Chlorobaculum tepidum, Chlorobaculum tepidum WT2321 [Harada 2015a]
- a 3-vinyl bacteriochlorophyllide a + H2O -> a 3-(1-hydroxyethyl) bacteriochlorophyllide a (enzyme BchV prefers the S-stereoisomer, stereospecific reaction); Chlorobaculum tepidum, Chlorobaculum tepidum WT2321 [Harada 2015a]
- a 3-vinyl bacteriochlorophyllide d + H2O -> a 3-(1-hydroxyethyl) bacteriochlorophyllide d; Chlorobaculum tepidum, Chlorobaculum tepidum ATCC 49652 [Teramura 2016a]
- a 3-vinyl bacteriochlorophyllide d + H2O -> a 3-(1-hydroxyethyl) bacteriochlorophyllide d (enzyme BchV prefers the S-stereoisomer, stereospecific reaction); Chlorobaculum tepidum, Chlorobaculum tepidum WT2321 [Harada 2015a]
- zinc 3-vinyl-8-ethyl-12-methyl-bacteriopheophorbide c + H2O -> zinc 31R-bacteriopheophorbide c + zinc 31S-bacteriopheophorbide c (BchV-hydration gives a relatively larger amount of the 31S epimers); Chlorobaculum tepidum, Chlorobaculum tepidum ATCC 49652 [Teramura 2016a]
- zinc 3-vinyl-8-ethyl-12-methyl-bacteriopheophorbide c + H2O -> zinc 31R-bacteriopheophorbide c + zinc 31S-bacteriopheophorbide c (R-stereoselectivity of BchF); Chlorobaculum tepidum, Chlorobaculum tepidum ATCC 49652 [Teramura 2016a]
- zinc 3-vinyl-8-ethyl-12-methyl-bacteriopheophorbide d + H2O -> zinc (31R)-8-ethyl-12-methyl-bacteriopheophorbide d + zinc (31S)-8-ethyl-12-methyl-bacteriopheophorbide d; Chlorobaculum tepidum [Teramura 2016b]
- zinc 3-vinyl-8-propyl-12-methyl-bacteriopheophorbide c + H2O -> zinc 31R-bacteriopheophorbide c + zinc 31S-bacteriopheophorbide c (BchV-hydration gives a relatively larger amount of the 31S epimers); Chlorobaculum tepidum, Chlorobaculum tepidum ATCC 49652 [Teramura 2016a]
- zinc 3-vinyl-8-propyl-12-methyl-bacteriopheophorbide c + H2O -> zinc 31R-bacteriopheophorbide c + zinc 31S-bacteriopheophorbide c (R-stereoselectivity of BchF); Chlorobaculum tepidum [Teramura 2016a]

Metals and ions:
- the central metal of substrates is essential for the BchF reaction; Chlorobaculum tepidum [Teramura 2016a]
- the central metal of substrates is essential for the BchV reaction; Chlorobaculum tepidum [Teramura 2016a]
- Zn2+ (required, substrate-bound); Chlorobaculum tepidum [Teramura 2018]

Inhibitors (-):
- further methylation at the 82- and 20-positions suppresses the in vitro hydration of the 3-vinyl group by the BchF/V hydratases; Chlorobaculum tepidum [Teramura 2018]

Function:
- Chlorobaculum tepidum possess five enzymatically dependent homologs and epimers of bacteriochlorophyll c, R[E,M], R[E,E], R[P,E], S[P,E] and S[I,E]BChls c. The epimeric BChl homologues lead to different properties of self-aggregates in chlorosomes, and their composition is changed to growth conditions of green sulfur bacteria cells; Chlorobaculum tepidum [Harada 2015a]
- Chlorobaculum tepidum possess five enzymatically dependent homologues and epimers of bacteriochlorophyll c, R[E,M], R[E,E], R[P,E], S[P,E] and S[I,E]BChls c. The epimeric BChl homologues lead to different properties of self-aggregates in chlorosomes, and their composition is changed to growth conditions of green sulfur bacteria cells; Chlorobaculum tepidum [Harada 2015a]
- the central metal is essential for the BchF reaction. Since the 132-methoxycarbonyl group in substrates is not necessary for the enzymatic reactions, the free 172-carboxy group and the central magnesium ion of chlorins are important for the substrates of hydration by BchF enzyme; Chlorobaculum tepidum [Teramura 2016a]
- the central metal is essential for the BchV reaction. Since the 132-methoxycarbonyl group in substrates is not necessary for the enzymatic reactions, the free 172-carboxy group and the central magnesium ion of chlorins are important for the substrates of hydration by BchV enzyme; Chlorobaculum tepidum [Teramura 2016a]
- evolution (phylogenetic relationships of BchF and BchV orthologues, overview); Chlorobaculum tepidum [Harada 2015a]
- malfunction (BcF deficiency impairs the production of both bacteriochlorophylls BChl a and BChl c. The bchV-deletion mutant possessing only BchF shows a significant decrease of the S-epimers and accumulations of C3-vinyl BChl c species, while the bchF-inactivated mutant, which still has BchV as a sole hydratase, shows higher ratios of S-epimeric bacteriochlorophyll c than the wild-type strain. A bchF and bchV double mutant is not viable, indicating that either bchF or bchV can partly substitute in the synthesis of bacteriochlorophyl a); Chlorobaculum tepidum [Harada 2015a]
- malfunction (deletion of bchF gene affects the composition of 31R/S-epimers in composite BChls c, the bchF-deleted mutant has nearly 100% R-stereochemistry in 8-ethyl-12-methyl- and 8,12-diethyl-BChls c, 9-12% S-stereochemistry in 8-propyl-12-ethyl-BChl c, and nearly 100% S-stereochemistry in 8-isobutyl-12-ethyl-BChl c); Chlorobaculum tepidum [Teramura 2016a]
- malfunction (deletion of bchV gene affects the composition of 31R/S-epimers in composite BChls c, the bchV-deleted mutant has nearly 100% R-stereochemistry in 8-ethyl-12-methyl- and 8,12-diethyl-BChls c, 0-6% S-stereochemistry in 8-propyl-12-ethyl-BChl c, and very few 8-isobutyl-12-ethyl-BChl c); Chlorobaculum tepidum [Teramura 2016a]
- malfunction (deletion of bchV gene affects the composition of 31R/S-epimers in composite BChls c: the bchV-deleted mutant has nearly 100% R-stereochemistry in [E,M]- and [E,E]BChls c, 0-6% S-stereochemistry in [P,E]BChl c, and very few [I,E]BChl c); Chlorobaculum tepidum [Teramura 2016b]
- malfunction (further methylation at the 82- and 20-positions suppresses the in vitro hydration of the 3-vinyl group by the BchF/V hydratases); Chlorobaculum tepidum [Teramura 2018]
- malfunction (in the bchV knockout mutant strain, about 85% of the total BChl c is normal, except that the most highly methylated species (8-iso-butyl, 12-ethyl BChl c), normally observed in the wild-type strain, is absent. The mutant shows the changes in BChl c aggregation and absorption properties, light harvesting and growth at low light intensities are seriously impaired in the bchV mutant); Chlorobaculum tepidum [Frigaard 2003]
- malfunction (pigment analyses of the bchF-inactivated mutant, which still has BchV as a sole hydratase, show higher ratios of S-epimeric bacteriochlorophyll c than the wild-type strain, while the bchV-mutant possessing only BchF shows a significant decrease of the S-epimers and accumulations of C3-vinyl BChl c species); Chlorobaculum tepidum [Harada 2015b]
- malfunction (the bchV-deletion mutant possessing only BchF shows a significant decrease of the S-epimers and accumulations of C3-vinyl BChl c species, while the bchF-inactivated mutant, which still has BchV as a sole hydratase, shows higher ratios of S-epimeric bacteriochlorophyll c than the wild-type strain. The heightened prevalence of S-stereoisomers in the mutant is more remarkable at lower light intensities and causes a red shift of the chlorosomal Qy absorption band leading to advantages for light-energy transfer. A bchF and bchV double mutant is not viable, indicating that either bchF or bchV can partly substitute in the synthesis of bacteriochlorophyl a); Chlorobaculum tepidum [Harada 2015a]
- metabolism (enzyme involvement in the biosynthetic pathways of BChl c homologues and epimers, overview); Chlorobaculum tepidum [Teramura 2016b]
- metabolism (in the absence of BchV, BchF catalyzes hydration of C3-vinyl groups for BChl c biosynthesis, predominantly to R-epimers, but has less activity for substrates with more methyl groups at the C81 position. The enzyme is also functional in the BChl a biosynthesis of Chlorobaculum tepidum); Chlorobaculum tepidum [Harada 2015a]
- metabolism (in the absence of BchV, BchF catalyzes hydration of C3-vinyl groups for BChl c biosynthesis, predominantly to R-epimers, but has less activity for substrates with more methyl groups at the C81 position. This enzyme is also functional in the BChl a biosynthesis of Chlorobaculum tepidum); Chlorobaculum tepidum [Harada 2015a]
- metabolism (proposed biosynthetic pathways of bacteriochlorophyllides a and c focused on Chlorobaculum tepidum BchF- and BchV-catalyzed reactions, overview); Chlorobaculum tepidum [Harada 2015b]
- physiological function (BchF plays a significant role in BChl a synthesis, the enzyme is involved in the biosynthesis of bacteriochlorophylls a and d, it shows highest activity with chlorophyllide a and 3-vinyl bacteriochlorophyllide d, stereochemical conversion of C3-vinyl group to 1-hydroxyethyl group in bacteriochlorophyllides a and d by the hydratases BchF and BchV, overview. In the absence of BchV, BchF catalyzes hydration of C3-vinyl groups for BChl c biosynthesis, predominantly to R-epimers, but has less activity for substrates with more methyl groups at the C81 position. The C3-1-hydroxyethyl group is essential for the formation of chlorosomal pigments with self-aggregation ability); Chlorobaculum tepidum [Harada 2015a]
- physiological function (a chlorosome is a large and efficient light-harvesting antenna system found in some photosynthetic bacteria. This system comprises self-aggregates of bacteriochlorophyll (BChl) c, d, or e possessing a chiral 1-hydroxyethyl group at the 3-position, which plays a key role in the formation of the supramolecule. Biosynthesis of chlorosomal pigments involves stereoselective conversion of 3-vinyl group to 3-(1-hydroxyethyl) group facilitated by a 3-vinyl hydratase. This 3-vinyl hydration also occurs in BChl a biosynthesis, followed by oxidation that introduces an acetyl group at the 3-position catalyzed by 3-vinyl hydratases. Analysis of the biosynthetic pathway of BChl a and other chlorosomal pigments considering the substrate specificity and stereoselectivity, and comparisons of by 3-vinyl hydratases derived from green sulfur bacteria, overview. The green sulfur bacterium Chlorobaculum tepidum synthesizes three types of chlorophyllous pigments: Chl aPD (Chl a esterified with DELTA2,6-phytadienol), BChl a, and BChl c. The core part of chlorosomes in Chlorobaculum tepidum consists of self-aggregates of BChl c molecules, which are a mixture of 31R/S-epimers as well as a mixture of 82-and 121-methylated homologues. In the cells, the chiral 31-carbon of BChl c species possessing the 8-ethyl group, 8-ethyl-12-methyl-([E,M]), and 8,12-diethyl-([E,E])BChls c, exclusively shows R-stereochemistry. The single 82-methylated species, 8-propyl-12-ethyl-([P,E])BChl c, is a 9:1 mixture of 31R- and 31S-epimers, and BChl c species with one more 82-methylation, 8-isobutyl-12-ethyl-([I,E])BChl c, predominantly produces a 31S-epimer. Both BchF and BchV can hydrate the 3-vinyl group of Chlide a as a substrate of the hydratases in the BChl a biosynthetic pathway); Chlorobaculum tepidum [Teramura 2018]
- physiological function (photosynthetic green sulfur bacteria inhabit anaerobic environments with very low-light conditions. Stereochemical conversion of C3-vinyl group to 1-hydroxyethyl group in bacteriochlorophyll c by the hydratases BchF and BchV (EC 4.2.1.169) for adaptation of green sulfur bacteria to limited-light environments. The pigment possess a hydroxy group at the C31 position that produces a chiral center with R- or S-stereochemistry and the C31-hydroxy group serves as a connecting moiety for the self-aggregation. Transcriptional level of bchV is upregulated at lower light intensity, the Chlorobaculum tepidum adapts to low-light environments by control of the bchV transcription); Chlorobaculum tepidum [Harada 2015b]
- physiological function (the enzyme is involved in the biosynthesis of bacteriochlorophylls a and d, it shows highest activity with 3-vinyl bacteriochlorophyllide d, stereochemical conversion of C3-vinyl group to 1-hydroxyethyl group in bacteriochlorophyllides a and d by the hydratases BchF and BchV, overview. BchV can perform the hydration step of BChl a biosynthesis although its catalytic activity may be lower than that of BchF. The C3-1-hydroxyethyl group is essential for the formation of chlorosomal pigments with self-aggregation ability. As transcriptional level of bchV is upregulated at lower light intensity, the Chlorobaculum tepidum adapts to low-light environments by control of the bchV transcription); Chlorobaculum tepidum [Harada 2015a]
- physiological function (the photosynthetic green sulfur bacterium Chlorobaculum (Cba.) tepidum produces bacteriochlorophyll (BChl) c pigments bearing a chiral 1-hydroxyethyl group at the 3-position, which self-aggregate to construct main light-harvesting antenna complexes, chlorosomes. Chlorobaculum tepidum grown under a low limited light intensity increases the S-epimeric BChls c (6% of the total amount) and bathochromically shifts the red-most (Qy) absorption band of chlorosomal BChl c self-aggregates, which improves the efficiency of the excited energy transfer to an acceptor in chlorosomal envelopmental proteins. The enhancement of the S-epimers is explained by the fact that the transcriptional level of bchV gene is upregulated under low light conditions); Chlorobaculum tepidum [Teramura 2016b]

Expression:
- up-regulated (the transcriptional level of bchV gene is upregulated under low light conditions); Chlorobaculum tepidum [Teramura 2016a, Teramura 2016b]
- up-regulated (transcriptional level of bchV is upregulated at lower light intensity, the Chlorobaculum tepidum adapts to low-light environments by control of the bchV transcription); Chlorobaculum tepidum [Harada 2015a, Harada 2015b]

Localisation:
- chlorosome; Chlorobaculum tepidum [Harada 2015a, Teramura 2016a]

Variants:
- bchV deletion mutant, mutant phenotype with altered pigment biosynthesis, detailed overview; Chlorobaculum tepidum [Harada 2015b]
- construction of a bchV knockout mutant by insertional inactivation; Chlorobaculum tepidum [Frigaard 2003]
- construction of gene bchV deletion mutants strain tepdF. A bchF and bchV double mutant is not viable, indicating that either bchF or bchV can partly substitute in the synthesis of BChl a; Chlorobaculum tepidum [Harada 2015a]
- construction of gene bchV deletion mutants strain tepdV. A bchF and bchV double mutant is not viable, indicating that either bchF or bchV can partly substitute in the synthesis of BChl a; Chlorobaculum tepidum [Harada 2015a]

pH optimum:
- 7.8 (assay at); Chlorobaculum tepidum [Harada 2015a, Teramura 2016a, Teramura 2018]

Temperature optimum:
- 35 °C (assay at); Chlorobaculum tepidum [Harada 2015a, Teramura 2016a, Teramura 2018]

Cloning:
- gene bchF quantitative RT-PCR expression analysis, phylogenetic analysis; Chlorobaculum tepidum [Harada 2015a]
- gene bchF, recombinant overexpression in Escherichia coli strain BL21(DE3); Chlorobaculum tepidum [Teramura 2018]
- gene bchV, phylogenetic analysis, recombinant expression in Escherichia coli strain Bl21(DE3), quantitative RT-PCR expression analysis; Chlorobaculum tepidum [Harada 2015b]
- gene bchV, quantitative RT-PCR expression analysis, phylogenetic analysis; Chlorobaculum tepidum [Harada 2015a]
- gene bchV, the enzyme is encoded upstream of, but divergently oriented from, bchQ (which encodes the BChl c-specific C-82 methyltransferase); Chlorobaculum tepidum [Frigaard 2003]

Names used:
- 3-vinyl hydratase; Chlorobaculum tepidum [Frigaard 2003]
- bacterial 3-vinyl hydratase; Chlorobaculum tepidum [Teramura 2018]
- bacteriochlorophyll c3(1) hydratase (UniProt); Chlorobaculum tepidum [Frigaard 2003]
- bchF; Chlorobaculum tepidum [Harada 2015a, Teramura 2016a]
- BchV; Chlorobaculum tepidum [Harada 2015a, Teramura 2016a, Frigaard 2003, Harada 2015b, Teramura 2016b, Teramura 2018]
- C3-vinyl hydratase; Chlorobaculum tepidum [Harada 2015a]
- CT1776; Chlorobaculum tepidum [Frigaard 2003]
- CT1776 (gene locus); Chlorobaculum tepidum [Frigaard 2003]

References:
[Harada 2015a] Harada, J.; Teramura, M.; Mizoguchi, T.; Tsukatani, Y.; Yamamoto, K.; Tamiaki, H. Stereochemical conversion of C3-vinyl group to 1-hydroxyethyl group in bacteriochlorophyll c by the hydratases BchF and BchV: adaptation of green sulfur bacteria to limited-light environments (2015), Mol. Microbiol., 98, 1184-1198.
[Teramura 2016a] Teramura, M.; Harada, J.; Tamiaki, H. In vitro stereospecific hydration activities of the 3-vinyl group of chlorophyll derivatives by BchF and BchV enzymes involved in bacteriochlorophyll c biosynthesis of green sulfur bacteria (2016), Photosynth. Res., 130, 33-45.
[Frigaard 2003] Frigaard, N.; Gomez Maqueo Chew, A.; Li, H.; Maresca, J.; Bryant, D. Chlorobium tepidum: insights into the structure, physiology, and metabolism of a green sulfur bacterium derived from the complete genome sequence (2003), Photosynth. Res., 78, 93-117.
[Harada 2015b] Harada, J.; Teramura, M.; Mizoguchi, T.; Tsukatani, Y.; Yamamoto, K.; Tamiaki, H. Stereochemical conversion of C3-vinyl group to 1-hydroxyethyl group in bacteriochlorophyll c by the hydratases BchF and BchV adaptation of green sulfur bacteria to limited-light environments (2015), Mol. Microbiol., 98, 1184-1198 .
[Teramura 2016b] Teramura, M.; Harada, J.; Tamiaki, H. In vitro stereospecific hydration activities of the 3-vinyl group of chlorophyll derivatives by BchF and BchV enzymes involved in bacteriochlorophyll c biosynthesis of green sulfur bacteria (2016), Photosynth. Res., 130, 33-45 .
[Teramura 2018] Teramura, M.; Harada, J.; Tamiaki, H. In vitro enzymatic assays of photosynthetic bacterial 3-vinyl hydratases for bacteriochlorophyll biosyntheses (2018), Photosynth. Res., 135, 319-328 .